Relations of Homo sapiens WDR24 in Comparative Toxicogenomics Database, through Pathway Commons

WDR24 is affected by Lactic Acid [PMID 30851411]; N(alpha)-methyl-L-tryptophan [PMID 31054353]; acrylamide [PMID 32763439]; benzo[a]pyrene [PMID 20106945]; benzo[e]pyrene [PMID 30157460]; bisphenol A [PMID 31601247]; caffeine [PMID 35688186]; fulvestrant [PMID 31601247]; methapyrilene [PMID 30157460]; sunitinib [PMID 31533062]; valproic acid [PMID 29154799].